Reaction: H2O + Abz-YQTFFNPRTFGSQ-EDDnp <-> TFGSQ-EDDnp + Abz-YQTFFNPR (SABIO-RK)

Lonomia obliqua: Serine endopeptidases (EC 3.4.21), Q5ECE3. Source: A prothrombin activator serine protease from the Lonomia obliqua caterpillar venom (Lopap) biochemical characterization (PMID 11395128).
  H2O + Abz-YQTFFNPRTFGSQ-EDDnp => Abz-YQTFFNPR + TFGSQ-EDDnp; tissue venom; rate law Michaelis-Menten; pH 8, 37 °C; concentration(Abz-YQTFFNPRTFGSQ-EDDnp) 8e-07 to 8e-06 M, kcat 5.32 s^-1, concentration(unknown compound) 7.33e-11 M, kcat/Km(Abz-YQTFFNPRTFGSQ-EDDnp) 1.2e+06 M^-1 s^-1, Km(Abz-YQTFFNPRTFGSQ-EDDnp) 4.5e-06 M